Dgat1 (Diacylglycerol O-acyltransferase 1, Q9Z2A7), Mus musculus

Lipid metabolism enzyme curated in SwissLipids (SLP:000000302). Curated reactions: 11.

- 2 hexadecanoyl-CoA + hexadecane-1,2-diol => 2 CoA + 1,2-O,O-dihexadecanoyl-1,2-hexadecanediol [RHEA:38212]
- hexadecanoyl-CoA + hexadecane-1,2-diol => 2-hydroxyhexadecyl hexadecanoate + CoA [RHEA:38172]
- 2-(9Z)-octadecenoylglycerol + hexadecanoyl-CoA => CoA + 1-hexadecanoyl-2-(9Z-octadecenoyl)-sn-glycerol [RHEA:38072]
- 1,2-di-(9Z-octadecenoyl)-sn-glycerol + hexadecanoyl-CoA => 1,2-di-(9Z-octadecenoyl)-3-hexadecanoyl-sn-glycerol + CoA [RHEA:38164]
- hexadecan-1-ol + hexadecanoyl-CoA => hexadecyl hexadecanoate + CoA [RHEA:38168]
- all-trans-retinol + hexadecanoyl-CoA => all-trans-retinyl palmitate + CoA [RHEA:38176]
- (9Z)-octadecenoyl-CoA + 1-octadecanoyl-2-(5Z,8Z,11Z,14Z-eicosatetraenoyl)-sn-glycerol => 1-octadecanoyl-2-(5Z,8Z,11Z,14Z-eicosatetraenoyl)-3-(9Z-octadecenoyl)-sn-glycerol + CoA [RHEA:38308]
- 2,3-di-(9Z-octadecenoyl)-sn-glycerol + (9Z)-octadecenoyl-CoA => 1,2,3-tri-(9Z-octadecenoyl)-sn-glycerol + CoA [RHEA:38440]
- (9Z)-octadecenoyl-CoA + 1,3-di-(9Z-octadecenoyl)-sn-glycerol => 1,2,3-tri-(9Z-octadecenoyl)-sn-glycerol + CoA [RHEA:38436]
- (9Z)-octadecenoyl-CoA + 1,2-di-(9Z-octadecenoyl)-sn-glycerol => 1,2,3-tri-(9Z-octadecenoyl)-sn-glycerol + CoA [RHEA:38220]
- 1 hexadecanoyl-CoA + 1 13-cis-retinol => 1 CoA + 1 13-cis-retinyl hexadecanoate [RHEA:55297]